Reaction: CO2 (MNXM13) + acetate (MNXM26) + 2 e(-) (MNXM861) = pyruvate (MNXM23) + H2O (WATER)
Not balanced or not checked.

The same reaction in each source database:
- MetaCyc: acetate + CO2 + 2 H+ + 2 E- => pyruvate + H2O
- ModelSEED: CO2 + Acetate + 2 H+ + 2 e- = H2O + Pyruvate

Names: RXN0-6375.c

Source identifiers: MetaCyc RXN0-6375, ModelSEED rxn26393
MetaNetX MNXR123288
